tau tubulin kinase
KEGG ortholog K08815
Symbol: TTBK
EC: 2.7.11.26

[Diseases]
* Spinocerebellar ataxia (SCA) (H00063)

[Functional classification]
* KEGG Orthology (KO) > Brite Hierarchies > Protein families: metabolism > Protein kinases
* Enzymes > 2. Transferases > 2.7  Transferring phosphorus-containing groups > 2.7.11  Protein-serine/threonine kinases > 2.7.11.26  tau-protein kinase
* Protein kinases > Serine/threonine kinases: CK1 group > TTBK family

[Genes in model organisms]
* Homo sapiens (human): TTBK2, TTBK1
* Mus musculus (house mouse): Ttbk1, Ttbk2
* Drosophila melanogaster (fruit fly): Asator
* Caenorhabditis elegans (nematode): ttbk-7, ttbk-8.1
* Rattus norvegicus (rat): Ttbk2, Ttbk1
* Danio rerio (zebrafish): ttbk1b, ttbk2a, ttbk1a, ttbk2b

[References]
* Sato S et al. Tau-tubulin kinase 1 (TTBK1), a neuron-specific tau kinase candidate, is involved in tau phosphorylation and aggregation. J Neurochem 98:1573-84 (2006) doi:10.1111/j.1471-4159.2006.04059.x
